Caption: Schematic representation of the bacterial peptidoglycan biosynthesis pathway. The role of the peptidoglycan proteins (MurA, MurB, MurC, MurD, MurE, MurF, MurG, MraY, and PBP2) are described at the different stages.
Paper: Computational Target-Based Screening of Anti-MRSA Natural Products Reveals Potential Multitarget Mechanisms of Action through Peptidoglycan Synthesis Proteins. Samson Olaitan Oselusi, et al. ACS Omega. 2022 Oct 25;7(42):37896-37906. PMC9609086, F1
Pathway figure: Computational Target-Based Screening of Anti-MRSA Natural Products Reveals Potential Multitarget Mechanisms of Action through Peptidoglycan Synthesis Proteins
